Ch25h (MGI:MGI:1333869)
GO-CAM causal activity model. Organism: Mus musculus.

Annotated activities:
- Ch25h acts causally upstream of or within cholesterol metabolic process [PMID 9852097]
- Ch25h has steroid hydroxylase activity [PMID 9852097]